Neu2, neuraminidase 2 (Mus musculus)

Lipid-related gene in the LIPID MAPS Proteome Database (LMP000897). Gene ID 23956. UniProt Q9JMH3.

Synonyms: MBS; MSS; MTS
Map Location: 1 D 1
GO function: exo-alpha-(2->3)-sialidase activity (IEA)
GO process: ganglioside catabolic process (IEA); oligosaccharide catabolic process (IEA)
Domains: Sialidase family; Sialidase-2; Sialidases